hsa-miR-616-3p
Homo sapiens, DIANA-TarBase

Experimentally supported targets (111):
ABL2 ACTB AEBP2 AFDN AFF1 AKIRIN2 ALS2 ANTXR2 APOBEC3B ARHGAP18 ASAP1 ATP9A BOD1L1 BSG CCN1 CCN2 CFLAR CLINT1 CLIP4 CNOT12 COG5 COPS8 CPED1 CTNNA1 DDX24
DPYD DPYSL3 DUSP1 DUSP10 DUSP6 ELF1 ENPP2 FKTN FOXJ2 FRYL GPIHBP1 H2BC17 H3-3B HMGCS1 HNRNPD HSP90AA1 HSPA5 IGF2R INTS14 IRF2BP2 IVNS1ABP JADE1 KDELR2 KMT2E LARP1
LMAN1 LMO7 MAP1B MDM2 METTL9 MIDEAS MKI67 MMACHC MMGT1 MNT MORF4L1 MRPS22 MSN MTA3 MYO1B NF1 NIF3L1 NOTCH2 NT5E OAS2 PALM2AKAP2 PCDH18 PCSK9 PDLIM5 PDZD8
PFKFB3 PON1 POU2F1 PPT1 PTP4A2 PTPN11 PTPN4 RBSN RNF114 RORA S100A10 SAP130 SATB2 SCAF11 SCP2 SELENOT SESN2 SKI SLAIN2 SMC5 SNX1 SNX13 TCAF1 TFPI2 TMEM123
TMEM25 TRIP10 TTL UHMK1 USP22 USP9Y VPS13D WEE1 YY1 ZNF281 ZNF292
